Relations of Homo sapiens MIR6733 in Comparative Toxicogenomics Database, through Pathway Commons

MIR6733 is affected by 17beta-estradiol [PMID 31614463]; chromium(6+) [PMID 35101437]; sodium arsenite [PMID 34032870].